GYS1 (Homo sapiens): relations recorded in Comparative Toxicogenomics Database
Pathway Commons computed the links between genes from records about chemicals. Many just mean that two genes share a chemical or a treatment in the cited papers.

GYS1 has its expression controlled by INS.
GYS1 has its state changed by INS; TSC2 [PMID 23292070].
GYS1 is affected by (+)-catechin [PMID 24763279]; 2,3,7,8-tetrachlorodibenzodioxine [PMID 29704546]; 3-methyladenine [PMID 30362509]; 4,4'-sulfonyldiphenol [PMID 31121516, 34186270]; Arsenic Trioxide [PMID 30362509]; Bisphenol B [PMID 34186270]; Copper [PMID 30911355]; Cuprizon [PMID 34122009]; Glyphosate [PMID 31295307]; Resveratrol; Rosiglitazone [PMID 30362509]; SB 415286 [PMID 23292070]; acrolein [PMID 32699268]; aflatoxin B1 [PMID 27153756]; all-trans-retinoic acid [PMID 33167477]; alpha phellandrene [PMID 25075043]; alpha-pinene [PMID 32699268]; aristolochic acid A [PMID 33212167]; benzatropine [PMID 34122009]; benzo[a]pyrene [PMID 27901495]; bisphenol A [PMID 21786754, 25181051, 26146954, 30903817, 34186270]; bisphenol F [PMID 34186270]; caffeine [PMID 35688186]; cannabidiol [PMID 30096889]; chelator [PMID 30911355].
GYS1 is affected by cisplatin [PMID 27594783]; cobalt dichloride [PMID 22202117, 24386269]; cyclosporin A [PMID 20106945, 25562108, 27989131]; dicrotophos [PMID 28302478]; gallic acid [PMID 34408198]; hexadecanoic acid [PMID 30362509]; ivermectin [PMID 32959892]; metformin [PMID 33651899]; microcystin-LR [PMID 28984034]; mono(2-ethylhexyl) phthalate [PMID 31228551]; ozone [PMID 32699268]; quercetin [PMID 15309432, 35688186]; sodium arsenite [PMID 34032870]; taurine [PMID 30362509]; testosterone [PMID 21632903]; triclosan [PMID 30510588]; valproic acid [PMID 29154799]; vanillic acid [PMID 33651899]; volatile organic compound [PMID 32699268]; zinc dichloride [PMID 22202117].